One subsystem of OptFlux repository model iMH805_775, a genome-scale metabolic model of Saccharomyces cerevisiae: 4 reactions.

reaction | equation | compartment | EC | gene rule | PMID
5-diphosphoinositol-1,2,3,4,6-pentakisphosphate diphosphohydrolase | H2O + 5-Diphosphoinositol pentakisphosphate <=> H+ + myo-Inositol hexakisphosphate + Phosphate | cytoplasm | 3.6.1.52 | - | 10419486
5-diphosphoinositol-1,2,3,4,6-pentakisphosphate synthase | ATP + myo-Inositol hexakisphosphate <=> ADP + 5-Diphosphoinositol pentakisphosphate | cytoplasm | 2.7.4.21 | - | 11956213
diphosphoinositol-1,3,4,6-tetrakisphosphate diphosphohydrolase | H2O + Diphosphoinositol tetrakisphosphate <=> H+ + 1D-myo-Inositol 1,3,4,5,6-pentakisphosphate + Phosphate | cytoplasm | 3.6.1.52 | - | 10419486
diphosphoinositol-1,3,4,6-tetrakisphosphate synthase | ATP + 1D-myo-Inositol 1,3,4,5,6-pentakisphosphate <=> ADP + Diphosphoinositol tetrakisphosphate | cytoplasm | 2.7.4.21 | - | 11956213

Subsystem: Phospholipid Metabolism